Death Pathways of Cancer Cells Modulated by Surface Molecule Density on Gold Nanorods
Death Pathways of Cancer Cells Modulated by Surface Molecule Density on Gold Nanorods. Fulei Zhang, et al. Adv Sci (Weinh). 2021 Nov;8(22):2102666. PMC8596106, F6

The schematic illustration about the relationship between surface molecule density and the cell death pathway. Surface density of CTAB on GNRs largely influences the internalization of GNRs, its intracellular route, the interaction between GNRs and lysosomes, and the specific killing of cancer cells dominated by apoptosis or necrosis. Caspase 8 protease plays a key role in the cell fate transition from necrosis to apoptosis which is tuned by tailoring GNR's Surface molecule density ρ surf. molecule.

Automatic matches of the figure's words to Homo sapiens gene names (unchecked): LARGE1, CTSA, CTSB, CTSC, CTSD, CTSE, CTSF, CTSG, CTSH, CTSK, CTSL, CTSO, CTSS, CTSV, CTSW, CTSZ, CASP1, CASP2, CASP4, CASP5, CASP6, CASP8, CASP9, CASP10, CASP12, CASP14, CASP3, CASP7, UQCRFS1, RIPK1, RALBP1, KRR1
